Gadoversetamide Drug Metabolism (SMP0130536, PW132204)

Organism: Homo sapiens
Category: Metabolite Pathway / Metabolic

Description:
Gadoversetamide is a drug that is not metabolized by the human body as determined by current research and biotransformer analysis. Gadoversetamide passes through the liver and is then excreted from the body mainly through the kidney.

Proteins:
Solute carrier organic anion transporter family member 1B1 (SLCO1B1, Q9Y6L6)

Compounds and other labels in the diagram:
Gadoversetamide; Liver

References:
PMID 29126136, PMID 10358072, PMID 10601278, PMID 10644574